Pathway: tetrahydrofolate interconversion
Organism: Lysinibacillus sphaericus (strain C3-41)

Class: One-carbon metabolism

Member: Bifunctional protein FolD, gene folD (Bsph_3514), UniProt B1HRX9, EC 1.5.1.5, 3.5.4.9
  (6R)-5,10-methylene-5,6,7,8-tetrahydrofolate + NADP(+) = (6R)-5,10-methenyltetrahydrofolate + NADPH [RHEA:22812]
  (6R)-5,10-methenyltetrahydrofolate + H2O = (6R)-10-formyltetrahydrofolate + H(+) [RHEA:23700]
  Function: Catalyzes the oxidation of 5,10-methylenetetrahydrofolate to 5,10-methenyltetrahydrofolate and then the hydrolysis of 5,10-methenyltetrahydrofolate to 10-formyltetrahydrofolate.
  Evidence for the pathway: by sequence model
Member: Serine hydroxymethyltransferase, gene glyA (Bsph_1005), UniProt B1HM45, EC 2.1.2.1
  (6R)-5,10-methylene-5,6,7,8-tetrahydrofolate + glycine + H2O = (6S)-5,6,7,8-tetrahydrofolate + L-serine [RHEA:15481]
  Cofactors: pyridoxal 5'-phosphate
  Location: Cytoplasm
  Evidence for the pathway: by sequence model
